Relations of Homo sapiens CD302 in Comparative Toxicogenomics Database, through Pathway Commons
This database curates links between chemicals and genes. Its gene-to-gene pairs are inferred by rule, often only because both genes are linked to the same chemical, so the cited papers may not show a direct effect.

CD302 has its expression controlled by INS [PMID 28628672]; NOG [PMID 27188386].
CD302 is affected by 3-isobutyl-1-methyl-7H-xanthine [PMID 28628672]; CGP 52608 [PMID 28238834]; Copper [PMID 20971185]; Dasatinib [PMID 20579391]; aflatoxin B1 [PMID 27153756]; aristolochic acid A [PMID 33212167]; benzo[a]pyrene [PMID 20064835]; benzo[a]pyrene diol epoxide I [PMID 20382639]; bilirubin IXalpha [PMID 20196124]; bisphenol A [PMID 25181051, 28628672, 29275510, 30951980, 33296240]; bisphenol F [PMID 28628672]; butyric acid [PMID 34581912]; cadmium atom [PMID 24376830]; cisplatin [PMID 27392435]; copper(II) sulfate [PMID 19549813]; cyclosporin A [PMID 20106945, 25562108]; dexamethasone [PMID 25047013, 28628672]; dorsomorphin [PMID 27188386]; doxorubicin [PMID 29803840]; entinostat [PMID 27188386]; ethyl methanesulfonate [PMID 23649840]; fonofos [PMID 22847954]; formaldehyde [PMID 23649840]; indometacin [PMID 28628672]; methyl methanesulfonate [PMID 23649840].
CD302 is affected by methylarsonous acid [PMID 22108045]; ozone [PMID 35430440]; paracetamol [PMID 29067470]; parathion [PMID 22847954]; progesterone [PMID 20864642]; quercetin [PMID 21632981]; quercitrin [PMID 25193878]; silicon dioxide [PMID 25895662]; terbufos [PMID 22847954]; trichostatin A [PMID 24935251]; valproic acid [PMID 19101580, 23179753, 23527032, 24383497, 24935251, 25979313 and 3 more].
CD302 is in a complex with RORA.